Caption: Schematic representation of the bacterial peptidoglycan synthesis using m-DAP as one of the cross linking amino acids. The cytosolic, membrane, and periplasmic steps are shown. The abbreviations of the enzymes are as follows: MurA (UDP-N-acetylglucosamine enolpyruvyl transferase), MurB (UDP-N-acetylenolpyruvoylglucosaminereductase), MurC (UDP-N-acetylmuramate-L-alanine ligase), MurD (UDP-N-acetyl-muramoylalanine-d-glutamate ligase), MurE (UDP-N-acetylmuramoyl-L-alanyl-d-glutamate 2,6-meso-diaminopimelate ligase), MurF (UDP-N-acetylmuramoyl-tripeptide-d-alanyl-d-alanine ligase), Ddl (d-alanine-d-alanine ligase B), MraY (phospho-N-acetylmuramoyl-pentapeptide-transferase), MurG (pyrophosphoryl-undecaprenol-N-acetylglucosamine transferase), and PBPs (penicillin binding proteins).
Paper: Genomic and Biochemical Analysis of the Diaminopimelate and Lysine Biosynthesis Pathway in Verrucomicrobium spinosum: Identification and Partial Characterization of L,L-Diaminopimelate Aminotransferase and UDP-N-Acetylmuramoylalanyl-D-glutamyl-2,6-meso-Diaminopimelate Ligase. Victoria R. Nachar, et al. Front Microbiol. 2012;3:183. PMC3390587, F5
Pathway figure: Schematic representation of the bacterial peptidoglycan synthesis using m-DAP as one of the cross linking amino acids
